Relations between molecules in a Homo sapiens pathway from PANTHER.
The pairs below are inferred automatically from reactions and complexes. Any citations are for those, not for the pair itself.

1D-myo-inositol 1,4,5-trisphosphate affects ITPR1 [PMID 13678960, 15343367, 33408296].
1-phosphatidyl-1D-myo-inositol 3,4,5-trisphosphate affects AKT1, AKT2, AKT3 [PMID 13678960, 17373657, 17988211]; MAP3K1.
diglyceride affects CHUK, IKBKB [PMID 8638164, 9744859, 10094049, 10606001, 10807933, 10838074 and 18 more]; PRKCQ [PMID 13678960, 15221855, 15343367].
1-phosphatidyl-1D-myo-inositol 4,5-bisphosphate affects AKT1, AKT2, AKT3, MAP3K1.
calcium(2+) affects CALM1; PPP3CA [PMID 8524402, 8631904, 9660947, 11015619, 11123943, 14681455 and 9 more]; PPP3CB, PPP3CC [PMID 8631904, 9660947, 11015619, 11123943, 14681455, 15757646 and 5 more].
GTP(4-) affects MAP3K1.
Each of AKT1, AKT2, AKT3 changes the state of MAP3K1.
BLNK changes the state of ITPR1 [PMID 1374290, 1376928, 1599430, 1705565, 2011584, 2841328 and 5 more]; PRKCB [PMID 1319997, 1374290, 1376928, 1599430, 1705565, 1708307 and 39 more].
BTK changes the state of ITPR1 [PMID 1374290, 1376928, 1599430, 1705565, 2011584, 2841328 and 10 more]; PRKCB [PMID 1319997, 1374290, 1376928, 1599430, 1705565, 1708307 and 45 more].
CALM1 changes the state of PPP3CA, PPP3CB, PPP3CC.
Each of CD247, CD3G changes the state of LAT [PMID 1374684, 1381348, 2466336, 2833705, 7543144, 7544353 and 144 more].
Each of CD28, CD80, CD86 changes the state of PIK3C3, PIK3CB, PIK3CD, PIK3CG, PIK3R1, PIK3R2, PIK3R3; PIK3CA [PMID 7509360, 7568038, 8146197, 8164687, 8183372].
CHUK changes the state of NFKBIA [PMID 7479976, 7739562, 7796813, 7878466, 8550590, 8601309 and 145 more].
CSK changes the state of LCK [PMID 1639064, 1696179, 2141684, 2415973, 2503711, 3352600 and 78 more].
GRAP2 changes the state of CDC42 [PMID 8805223, 8990121, 12874226]; HRAS [PMID 1379346, 1549362, 1652056, 1708307, 2116237, 2121370 and 106 more]; NRAS [PMID 1379346, 1708307, 8125934, 8316840, 8903320, 9115251 and 24 more]; RAC1 [PMID 1374684, 1381348, 1652056, 2466336, 2833705, 7543144 and 210 more].
GRB2 changes the state of ITPR1 [PMID 1374290, 1376928, 1599430, 1705565, 2011584, 2841328 and 10 more]; PRKCB [PMID 1334462, 1374290, 1376928, 1599430, 1705565, 2011584 and 23 more].
IKBKB changes the state of NFKBIA [PMID 7479976, 7739562, 7796813, 7878466, 8550590, 8601309 and 151 more].
Each of ITPR1, ITPR2, ITPR3 changes the state of PRKCA [PMID 1693919, 10395542, 10858654, 11413485, 12086864, 12471263 and 11 more].
LAT changes the state of CDC42 [PMID 8805223, 8990121, 12874226]; HRAS [PMID 1371879, 1377053, 1379346, 1549362, 1569084, 1652056 and 202 more]; NRAS [PMID 1371879, 1377053, 1379346, 1569084, 1708307, 1721591 and 126 more]; RAC1 [PMID 1652056, 7627555, 7982920, 8052307, 8990121, 9029085 and 84 more].
LCK changes the state of CD247 [PMID 1374684, 1381348, 2466336, 2833705, 7517665, 7543144 and 152 more]; CD28 [PMID 7568038, 8662792, 8673699, 14647476]; CD3D, CD3E [PMID 15084594, 16364187]; CD3G [PMID 1374684, 1381348, 2466336, 2833705, 7517665, 7543144 and 121 more]; CD80, CD86 [PMID 7568038]; ZAP70 [PMID 7642520, 7781602, 7961936, 8520027, 8756661, 9685404 and 74 more].
LCP2 changes the state of CDC42 [PMID 8805223, 8990121, 12874226]; HRAS [PMID 1379346, 1549362, 1652056, 1708307, 2116237, 2121370 and 106 more]; NRAS [PMID 1379346, 1708307, 8125934, 8316840, 8903320, 9115251 and 25 more]; RAC1 [PMID 1652056, 7627555, 7982920, 8052307, 8990121, 9029085 and 84 more].
MAP2K1 changes the state of MAPK1 [PMID 1330321, 1381507, 3287375, 7559390, 7651428, 7898932 and 983 more]; MAPK3 [PMID 1330321, 1381507, 1835084, 3287375, 7535768, 7559390 and 1109 more].
MAP2K2 changes the state of MAPK1 [PMID 1330321, 1381507, 3287375, 7559390, 7651428, 7898932 and 154 more]; MAPK3 [PMID 1330321, 1381507, 1835084, 3287375, 7535768, 7559390 and 1099 more].
MAPK1 changes the state of FOS [PMID 7588633, 7816602, 10617617, 11739397, 12134156, 12972619 and 13 more]; JUN [PMID 1496019, 1922387, 7600582, 7737130, 7744008, 7992057 and 167 more].
MAPK3 changes the state of FOS [PMID 7588633, 7816602, 10617617, 11739397, 12134156, 12972619 and 14 more]; JUN [PMID 1496019, 1922387, 7600582, 7737130, 7744008, 7992057 and 167 more].
MAPK8 changes the state of JUN [PMID 1496019, 1922387, 7600582, 7652575, 7737130, 7744008 and 198 more].
MAPK9 changes the state of JUN [PMID 1496019, 1922387, 7486667, 7600582, 7737130, 7744008 and 178 more].
NCK1 changes the state of CDC42 [PMID 8805223, 8990121, 11817894, 12874226, 14724572, 15005707 and 6 more]; RAC1 [PMID 7479768, 7721814, 7753201, 7980444, 8276860, 8297393 and 161 more].
NCK2 changes the state of CDC42 [PMID 11817894, 14724572, 15005707, 15788770, 15897874, 16517730 and 3 more]; RAC1 [PMID 7479768, 7721814, 7753201, 7980444, 8276860, 8297393 and 160 more].
Each of PLCB1, PLCB2, PLCB3 changes the state of ITPR1 [PMID 1333955, 1374290, 1376928, 1599430, 1644792, 1705565 and 26 more]; PRKCB [PMID 1319997, 1333955, 1374290, 1376928, 1599430, 1644792 and 60 more].
PLCB4 changes the state of ITPR1 [PMID 1333955, 1644792, 2550068, 2841328, 7612269, 7890667 and 18 more]; PRKCB [PMID 1333955, 1644792, 2550068, 2841328, 7612269, 7890667 and 24 more].
Each of PLCD1, PLCE1, PLCZ1 changes the state of ITPR1 [PMID 1333955, 1644792, 2550068, 2841328, 7890667, 8407970 and 14 more]; PRKCB [PMID 1333955, 1644792, 2550068, 2841328, 7890667, 8387275 and 19 more].
PLCD4 changes the state of ITPR1 [PMID 11413485, 15037625, 15140260, 17429043]; PRKCB.
PLCG1 changes the state of HRAS [PMID 1319997, 1379346, 1708307, 2558572, 3144974, 7637786 and 53 more]; ITPR1 [PMID 1333955, 1644792, 2550068, 2841328, 7612269, 7890667 and 18 more]; NRAS [PMID 1319997, 1379346, 1708307, 2558572, 3144974, 8125934 and 33 more]; PRKCB [PMID 1319997, 1333955, 1644792, 1708307, 2550068, 2558572 and 54 more].
PLCG2 changes the state of ITPR1 [PMID 1333955, 1374290, 1376928, 1599430, 1644792, 1705565 and 26 more]; PRKCB [PMID 1319997, 1333955, 1334462, 1374290, 1376928, 1599430 and 63 more].
PLCL1 changes the state of ITPR1, PRKCB.
PRKCQ changes the state of CHUK, IKBKB [PMID 8614802, 8638164, 9744859, 10094049, 10433815, 10606001 and 30 more].
RAC1 changes the state of MAP3K1 [PMID 7600581, 7600582, 7992057, 8910292, 9305638, 9487126 and 10 more].
SOS1 changes the state of HRAS [PMID 1371879, 1377053, 1379346, 1460037, 1532814, 1549362 and 261 more]; ITPR1 [PMID 1374290, 1376928, 1599430, 1705565, 2011584, 2841328 and 10 more]; NRAS [PMID 1371879, 1377053, 1460037, 1532814, 1569084, 1604323 and 150 more]; PRKCB [PMID 1374290, 1376928, 1599430, 1705565, 2011584, 2841328 and 16 more].
SOS2 changes the state of HRAS [PMID 7513258, 7629138, 7731718, 8387483, 8479541, 8490966 and 25 more]; ITPR1, PRKCB; NRAS [PMID 10446041, 11399424, 12461567, 15082862, 15110798, 15179030 and 10 more].
VAV1 changes the state of CDC42 [PMID 8805223, 8990121, 9032261, 9799231, 10446041, 11950933 and 9 more]; RAC1 [PMID 1372019, 1374684, 1381348, 1652056, 2466336, 2833705 and 385 more].
VAV2 changes the state of CDC42 [PMID 1429634, 1439791, 1956381, 7479768, 7721814, 7753201 and 126 more]; RAC1 [PMID 7479768, 7627555, 7721814, 7753201, 7980444, 8276860 and 234 more].
VAV3 changes the state of CDC42 [PMID 1429634, 1439791, 1956381, 7479768, 7721814, 7753201 and 124 more]; RAC1 [PMID 7479768, 7627555, 7721814, 7753201, 7980444, 8276860 and 223 more].
ZAP70 changes the state of GRAP2 [PMID 8702662, 8892604, 9233604, 9647226, 10903746, 11048639 and 1 more].
Each of CD247, CD3D, CD3E, CD3G controls phosphorylation of LAT [PMID 9489702, 10562325, 10640739, 10811803, 11368773, 11752630 and 2 more].
CHUK controls phosphorylation of NFKBIA [PMID 7479976, 7739562, 7796813, 7878466, 8550590, 8601309 and 138 more].
CSK controls phosphorylation of LCK [PMID 1639064, 1696179, 2141684, 2415973, 2503711, 3352600 and 74 more].
IKBKB controls phosphorylation of NFKBIA [PMID 7479976, 7739562, 7796813, 7878466, 8550590, 8601309 and 144 more].
LCK controls phosphorylation of CD247 [PMID 9047237, 12040176, 12522270, 15144186, 15343367, 15570572 and 25 more]; CD28 [PMID 7568038, 8673699, 14647476]; CD3D, CD3E, CD3G; ZAP70 [PMID 7642520, 7781602, 7961936, 8756661, 9685404, 10037717 and 72 more].
MAP2K1 controls phosphorylation of MAPK1 [PMID 1330321, 1381507, 7559390, 7651428, 7898932, 7992057 and 938 more]; MAPK3 [PMID 1330321, 1381507, 1835084, 7535768, 7559390, 7651428 and 1060 more].
MAP2K2 controls phosphorylation of MAPK1 [PMID 1330321, 1381507, 7559390, 7651428, 7898932, 7992057 and 110 more]; MAPK3 [PMID 1330321, 1381507, 1835084, 7535768, 7559390, 7651428 and 1059 more].
MAP3K1 controls phosphorylation of MAPK8 [PMID 7600581, 7600582, 7652575, 8805275, 8910292, 9108083 and 22 more]; MAPK9.
MAPK8 controls phosphorylation of JUN [PMID 1496019, 1922387, 7600582, 7652575, 7737130, 7744008 and 188 more].
MAPK9 controls phosphorylation of JUN [PMID 1496019, 1922387, 7486667, 7600582, 7737130, 7744008 and 178 more].
PTPRC controls phosphorylation of LCK [PMID 1639064, 2141684, 2530588, 2548204, 10360179, 11827988 and 8 more].
ZAP70 controls phosphorylation of LAT [PMID 9489702, 10395678, 10562325, 10640739, 10811803, 11094261 and 27 more]; LCP2 [PMID 8702662, 8892604, 9047237, 11046020, 12817019, 15388330 and 21 more]; PLCG1 [PMID 9233604, 9647226, 11048639].
PIK3C3 catalyses a step that precedes the step catalysed by PIK3CA, PIK3CB, PIK3CD, PIK3CG, PIK3R1, PIK3R2, PIK3R3 [PMID 9043658, 9211928, 10358929, 11493657]; PTEN [PMID 1374684, 1381348, 1654322, 2466336, 2833705, 7543144 and 124 more]; TPTE.
PIK3CA catalyses a step that precedes the step catalysed by PIK3C3, PIK3CB, PIK3CD, PIK3CG, PIK3R1, PIK3R2, PIK3R3 [PMID 9043658, 9211928, 10358929, 11493657]; PTEN [PMID 1374684, 1381348, 1654322, 2466336, 2833705, 7543144 and 124 more]; TPTE.
PIK3CB catalyses a step that precedes the step catalysed by PIK3C3, PIK3CA, PIK3CD, PIK3CG, PIK3R1, PIK3R2, PIK3R3, TPTE; PTEN [PMID 1374684, 1381348, 1654322, 2466336, 2833705, 7543144 and 124 more].
PIK3CD catalyses a step that precedes the step catalysed by PIK3C3, PIK3CA, PIK3CB, PIK3CG, PIK3R1, PIK3R2, PIK3R3, TPTE; PTEN [PMID 1372019, 1374684, 1381348, 1654322, 2466336, 2833705 and 129 more].
PIK3CG catalyses a step that precedes the step catalysed by PIK3C3, PIK3CA, PIK3CB, PIK3CD, PIK3R1, PIK3R2, PIK3R3 [PMID 9043658, 9211928, 10358929, 11493657]; PTEN [PMID 1374684, 1381348, 1654322, 2466336, 2833705, 7543144 and 124 more]; TPTE.
PIK3R1 catalyses a step that precedes the step catalysed by PIK3C3, PIK3CA, PIK3CB, PIK3CD, PIK3CG, PIK3R2, PIK3R3, TPTE; PTEN [PMID 1372019, 1374684, 1381348, 1654322, 2466336, 2833705 and 129 more].
PIK3R2 catalyses a step that precedes the step catalysed by PIK3C3, PIK3CA, PIK3CB, PIK3CD, PIK3CG, PIK3R1, PIK3R3, TPTE; PTEN [PMID 1374684, 1381348, 1654322, 2466336, 2833705, 7543144 and 124 more].
PIK3R3 catalyses a step that precedes the step catalysed by PIK3C3, PIK3CA, PIK3CB, PIK3CD, PIK3CG, PIK3R1, PIK3R2, TPTE; PTEN [PMID 1374684, 1381348, 1654322, 2466336, 2833705, 7543144 and 124 more].
1-phosphatidyl-1D-myo-inositol 5-phosphate is consumed under control of PIK3C3, PIK3CA, PIK3CB, PIK3CD, PIK3CG, PIK3R1, PIK3R2, PIK3R3.
1-phosphatidyl-1D-myo-inositol 4,5-bisphosphate is consumed under control of BLNK, BTK, GRB2, PIK3C3, SOS1, SOS2, TPTE; PIK3CA [PMID 2174051, 7624799, 7713498, 8246984, 9113989, 10508235 and 13 more]; PIK3CB [PMID 2174051, 7624799, 7713498, 8246984, 9113989, 10508235 and 14 more]; PIK3CD [PMID 2174051, 7624799, 7713498, 8246984, 9113989, 10508235 and 12 more]; PIK3CG [PMID 2174051, 7624799, 7713498, 8246984, 9113989, 12507995 and 2 more]; PIK3R1 [PMID 2174051, 7624799, 7713498, 8246984, 9113989, 12507995 and 3 more]; PIK3R2 [PMID 2174051, 7624799, 7713498, 8246984, 9113989, 12507995 and 1 more]; PIK3R3 [PMID 2174051, 7624799, 7713498, 8246984, 9113989, 11752399 and 3 more]; PLCB1 [PMID 11672421, 11752597, 15219998, 15343367, 17376402]; PLCB2 [PMID 1644792, 11672421, 11752597, 15219998, 15343367, 17376402]; PLCB3, PLCB4 [PMID 1644792, 2167438, 7607669, 7612006, 7633416, 7789993 and 21 more]; PLCD1 [PMID 1644792, 2167438, 7607669, 7612006, 7633416, 7789993 and 17 more]; PLCD4, PLCE1, PLCL1, PLCZ1 [PMID 1644792, 2167438, 7607669, 7612006, 7633416, 7789993 and 16 more]; PLCG1 [PMID 1644792, 2167438, 7486687, 7607669, 7612006, 7633416 and 27 more]; PLCG2 [PMID 1644792, 2167438, 7607669, 7612006, 7633416, 7789993 and 26 more]; PTEN [PMID 15653324, 17097148, 17373657, 17988211, 18651095].
1-phosphatidyl-1D-myo-inositol 5-phosphate is used to produce 1-phosphatidyl-1D-myo-inositol 4,5-bisphosphate.
1-phosphatidyl-1D-myo-inositol 4,5-bisphosphate is used to produce 1D-myo-inositol 1,4,5-trisphosphate [PMID 7486687, 10579907, 11399424, 11672421, 11752597, 13678960 and 5 more]; 1-phosphatidyl-1D-myo-inositol 3,4,5-trisphosphate [PMID 10508235, 11406365, 12461567, 13678960, 15653324, 15734146 and 11 more]; diglyceride [PMID 1644792, 2167438, 7486687, 7607669, 7612006, 7633416 and 28 more].
BLNK controls production of 1D-myo-inositol 1,4,5-trisphosphate [PMID 1319997, 1708307, 2558572, 3144974, 8125934, 8316840 and 20 more]; diglyceride.
BTK controls production of 1D-myo-inositol 1,4,5-trisphosphate [PMID 1319997, 1708307, 2558572, 3144974, 8125934, 8316840 and 20 more]; diglyceride [PMID 7612269, 8034732, 11048639, 11118617, 11395409].
GRB2 controls production of 1D-myo-inositol 1,4,5-trisphosphate; diglyceride [PMID 1334462, 2196173, 7612269, 8034732, 11048639, 11118617 and 2 more].
PIK3C3 controls production of 1-phosphatidyl-1D-myo-inositol 3,4,5-trisphosphate, 1-phosphatidyl-1D-myo-inositol 4,5-bisphosphate.
PIK3CA controls production of 1-phosphatidyl-1D-myo-inositol 3,4,5-trisphosphate [PMID 10508235, 10551845, 11406365, 12461567, 13678960, 15653324 and 7 more]; 1-phosphatidyl-1D-myo-inositol 4,5-bisphosphate [PMID 15653324, 15734146, 16307172, 17373657, 17641274, 18226095 and 1 more].
PIK3CB controls production of 1-phosphatidyl-1D-myo-inositol 3,4,5-trisphosphate [PMID 8246984, 10508235, 10551845, 11406365, 11752399, 11916960 and 9 more]; 1-phosphatidyl-1D-myo-inositol 4,5-bisphosphate [PMID 15653324, 15734146, 16307172, 17373657, 17641274, 18226095 and 1 more].
PIK3CD controls production of 1-phosphatidyl-1D-myo-inositol 3,4,5-trisphosphate [PMID 9113989, 10508235, 11406365, 12461567, 13678960, 15653324 and 6 more]; 1-phosphatidyl-1D-myo-inositol 4,5-bisphosphate [PMID 15653324, 15734146, 16307172, 17373657, 17641274, 18226095 and 1 more].
PIK3CG controls production of 1-phosphatidyl-1D-myo-inositol 3,4,5-trisphosphate [PMID 7624799, 12507995, 16476736]; 1-phosphatidyl-1D-myo-inositol 4,5-bisphosphate.
PIK3R1 controls production of 1-phosphatidyl-1D-myo-inositol 3,4,5-trisphosphate [PMID 10551845, 13678960, 19036708]; 1-phosphatidyl-1D-myo-inositol 4,5-bisphosphate.
PIK3R2 controls production of 1-phosphatidyl-1D-myo-inositol 3,4,5-trisphosphate [PMID 9113989]; 1-phosphatidyl-1D-myo-inositol 4,5-bisphosphate.
PIK3R3 controls production of 1-phosphatidyl-1D-myo-inositol 3,4,5-trisphosphate [PMID 8246984, 11752399, 11916960]; 1-phosphatidyl-1D-myo-inositol 4,5-bisphosphate.
Each of PLCB1, PLCB2 controls production of 1D-myo-inositol 1,4,5-trisphosphate [PMID 1319997, 1328213, 1708307, 2558572, 3144974, 7683662 and 35 more]; diglyceride [PMID 7612269, 8034732, 11048639, 11118617, 11395409, 11672421 and 4 more].
PLCB3 controls production of 1D-myo-inositol 1,4,5-trisphosphate [PMID 1319997, 1328213, 1708307, 2558572, 3144974, 7683662 and 35 more]; diglyceride [PMID 1644792, 2167438, 7607669, 7612006, 7612269, 7633416 and 25 more].
PLCB4 controls production of 1D-myo-inositol 1,4,5-trisphosphate [PMID 11672421, 11752597, 15219998, 15343367, 17376402]; diglyceride [PMID 1644792, 2167438, 7607669, 7612006, 7612269, 7633416 and 25 more].
Each of PLCD1, PLCD4, PLCE1, PLCL1, PLCZ1 controls production of 1D-myo-inositol 1,4,5-trisphosphate; diglyceride [PMID 1644792, 2167438, 7607669, 7612006, 7633416, 7789993 and 16 more].
PLCG1 controls production of 1D-myo-inositol 1,4,5-trisphosphate [PMID 1319997, 1708307, 2558572, 3144974, 7486687, 8050374 and 34 more]; diglyceride [PMID 1644792, 2167438, 7486687, 7607669, 7612006, 7612269 and 31 more].
PLCG2 controls production of 1D-myo-inositol 1,4,5-trisphosphate [PMID 1319997, 1708307, 2558572, 3144974, 8125934, 8316840 and 28 more]; diglyceride [PMID 1334462, 1644792, 2167438, 2196173, 7607669, 7612006 and 31 more].
PTEN controls production of 1-phosphatidyl-1D-myo-inositol 3,4,5-trisphosphate [PMID 10551845, 15653324, 17097148, 17373657, 17988211, 18651095].
SOS1 controls production of 1D-myo-inositol 1,4,5-trisphosphate; diglyceride [PMID 7612269, 8034732, 11048639, 11118617, 11395409].
SOS2 controls production of 1D-myo-inositol 1,4,5-trisphosphate, diglyceride.
TPTE controls production of 1-phosphatidyl-1D-myo-inositol 3,4,5-trisphosphate.
Each of ITPR1, ITPR2, ITPR3 controls transport of the chemical calcium(2+) [PMID 1693919, 11413485, 12471263, 15545263, 16920709, 17429043 and 5 more].
Found in complexes with one another: GRAP2, LAT, LCP2, NCK1, PAK1, VAV1 [PMID 9489702, 12034353, 15696170, 16938345, 17148460].
Found in complexes with one another: GRAP2, LAT, LCP2, NCK2, PAK2, VAV2.
Found in complexes with one another: GRAP2, LAT, LCP2, NCK1, PAK3, VAV3.
Found in complexes with one another: GRAP2, LAT, LCP2, PLCG1, SOS1 [PMID 9489702, 12040176, 15343367, 15696170, 16938345, 17148460].
Found in complexes with one another: GRAP2, LAT, LCP2, PLCG1, SOS2.
Found in complexes with one another: NCK1, PAK2, VAV2.
Found in complexes with one another: NCK2, PAK1, VAV1.
Found in complexes with one another: NCK2, PAK3, VAV3.
Found in complexes with one another: PAK1, VAV2.
Found in complexes with one another: PAK1, VAV3.
Found in complexes with one another: PAK1, RAC1.
Found in complexes with one another: PAK2, VAV1.
Found in complexes with one another: PAK2, VAV3.
Found in complexes with one another: PAK2, RAC1.
Found in complexes with one another: PAK3, VAV1.
Found in complexes with one another: PAK3, VAV2.
Found in complexes with one another: PAK3, RAC1.
Found in complexes with one another: ARAF, HRAS, MAP2K1 [PMID 17097148].
Found in complexes with one another: BRAF, HRAS, MAP2K2 [PMID 17097148, 17979178].
Found in complexes with one another: HRAS, MAP2K1, RAF1 [PMID 9253109, 16364920, 17097148, 17979178, 18332145, 28177880].
Found in complexes with one another: BRAF, MAP2K1, NRAS [PMID 17097148, 17979178, 18332145].
Found in complexes with one another: ARAF, MAP2K2, NRAS [PMID 17097148].
Found in complexes with one another: MAP2K2, NRAS, RAF1 [PMID 9253109, 17097148].
Found in complexes with one another: CD247, CD3D, CD3E, CD3G, ZAP70 [PMID 12040176, 14681455, 15343367, 16418397, 23348415, 28920588 and 3 more].
Found in complexes with one another: CD28, CD80.
Found in complexes with one another: CD28, CD86.
Found in complexes with one another: FOS, JUN [PMID 7816143, 8628277, 9334186, 9443941, 9510247, 9732876 and 8 more].

Genes (80): AKT1, AKT2, AKT3, ARAF, BLNK, BRAF, BTK, CALM1, CD247, CD28, CD3D, CD3E, CD3G, CD80, CD86, CDC42, CHUK, CSK, FOS, GRAP2, GRB2, HRAS, IKBKB, ITPR1, ITPR2, ITPR3, JUN, LAT, LCK, LCP2, MAP2K1, MAP2K2, MAP3K1, MAPK1, MAPK3, MAPK8, MAPK9, NCK1, NCK2, NFKBIA, NRAS, PAK1, PAK2, PAK3, PIK3C3, PIK3CA, PIK3CB, PIK3CD, PIK3CG, PIK3R1, PIK3R2, PIK3R3, PLCB1, PLCB2, PLCB3, PLCB4, PLCD1, PLCD4, PLCE1, PLCG1, PLCG2, PLCL1, PLCZ1, PPP3CA, PPP3CB, PPP3CC, PRKCA, PRKCB, PRKCQ, PTEN, PTPRC, RAC1, RAF1, SOS1, SOS2, TPTE, VAV1, VAV2, VAV3, ZAP70
Small molecules (7): 1-phosphatidyl-1D-myo-inositol 3,4,5-trisphosphate; 1-phosphatidyl-1D-myo-inositol 4,5-bisphosphate; 1-phosphatidyl-1D-myo-inositol 5-phosphate; 1D-myo-inositol 1,4,5-trisphosphate; GTP(4-); calcium(2+); diglyceride

Pathway: T cell activation